EC 6.1.1.3: threonine--tRNA ligase (part 2 of 2)

Reaction catalysed:
- tRNA(Thr) + L-threonine + ATP = L-threonyl-tRNA(Thr) + AMP + diphosphate + H(+)
Other names: threonine translase; threonyl-tRNA synthetase
Class: Ligases (EC 6.-.-.-) > Forming carbon-oxygen bonds (EC 6.1.-.-) > Ligases forming aminoacyl-tRNA and related compounds (EC 6.1.1.-)
Rhea reactions: tRNA(Thr) + L-threonine + ATP = L-threonyl-tRNA(Thr) + AMP + diphosphate + H(+) (RHEA:24624)
Cofactors recorded on its proteins: Zn(2+) (677)

- Methanosarcina barkeri (strain Fusaro / DSM 804): thrS (Q467V2)
- Methanosarcina mazei (strain ATCC BAA-159 / DSM 3647 / Goe1 / Go1 / JCM 11833 / OCM 88) (Methanosarcina frisia): thrS (Q8PRY4)
- Methanosphaera stadtmanae (strain ATCC 43021 / DSM 3091 / JCM 11832 / MCB-3): thrS (Q2NE13)
- Methanosphaerula palustris (strain ATCC BAA-1556 / DSM 19958 / E1-9c): thrS (B8GHN2)
- Methanospirillum hungatei JF-1 (strain ATCC 27890 / DSM 864 / NBRC 100397 / JF-1): thrS (Q2FPK3)
- Methanothermobacter thermautotrophicus (strain ATCC 29096 / DSM 1053 / JCM 10044 / NBRC 100330 / Delta H) (Methanobacterium thermoautotrophicum): thrS (O27504)
- Methanothrix thermoacetophila (strain DSM 6194 / JCM 14653 / NBRC 101360 / PT) (Methanosaeta thermophila): thrS (A0B8D4)
- Methylibium petroleiphilum (strain ATCC BAA-1232 / LMG 22953 / PM1): thrS (A2SH07)
- Methylobacillus flagellatus (strain ATCC 51484 / DSM 6875 / VKM B-1610 / KT): thrS (Q1GZR7)
- Methylococcus capsulatus (strain ATCC 33009 / NCIMB 11132 / Bath): thrS (Q60AZ3)
- Micrococcus luteus (strain ATCC 4698 / DSM 20030 / JCM 1464 / CCM 169 / CCUG 5858 / IAM 1056 / NBRC 3333 / NCIMB 9278 / NCTC 2665 / VKM Ac-2230) (Micrococcus lysodeikticus): thrS (C5CBI2)
- Mus musculus (Mouse): Tars3 (Q8BLY2), Tars1 (Q9D0R2), Tars2 (Q3UQ84)
- Mycobacterium avium (strain 104): thrS (A0QID4)
- Mycobacterium bovis (strain ATCC BAA-935 / AF2122/97): thrS (P67583)
- Mycobacterium bovis (strain BCG / Pasteur 1173P2): thrS (A1KLW4)
- Mycobacterium bovis (strain BCG / Tokyo 172 / ATCC 35737 / TMC 1019): thrS (C1AF85)
- Mycobacterium leprae (strain Br4923): thrS (B8ZUG9)
- Mycobacterium leprae (strain TN): thrS (O07151)
- Mycobacterium marinum (strain ATCC BAA-535 / M): thrS (B2HM74)
- Mycobacterium sp. (strain JLS): thrS (A3PYU0)
- Mycobacterium sp. (strain KMS): thrS (A1UF79)
- Mycobacterium sp. (strain MCS): thrS (Q1B9T4)
- Mycobacterium tuberculosis (strain ATCC 25177 / H37Ra): thrS (A5U5W5)
- Mycobacterium tuberculosis (strain ATCC 25618 / H37Rv): thrS (P9WFT5)
- Mycobacterium tuberculosis (strain CDC 1551 / Oshkosh): thrS (P9WFT4)
- Mycobacterium ulcerans (strain Agy99): thrS (A0PSZ4)
- Mycobacteroides abscessus (strain ATCC 19977 / DSM 44196 / CCUG 20993 / CIP 104536 / JCM 13569 / NCTC 13031 / TMC 1543 / L948) (Mycobacterium abscessus): thrS (B1MCK6)
- Mycolicibacterium gilvum (strain PYR-GCK) (Mycobacterium gilvum (strain PYR-GCK)): thrS (A4TD09)
- Mycolicibacterium paratuberculosis (strain ATCC BAA-968 / K-10) (Mycobacterium paratuberculosis): thrS (Q73WE4)
- Mycolicibacterium smegmatis (strain ATCC 700084 / mc(2)155) (Mycobacterium smegmatis): thrS (A0QWG2)
- Mycolicibacterium vanbaalenii (strain DSM 7251 / JCM 13017 / BCRC 16820 / KCTC 9966 / NRRL B-24157 / PYR-1) (Mycobacterium vanbaalenii): thrS (A1T868)
- Mycoplasmoides gallisepticum (strain R(low / passage 15 / clone 2)) (Mycoplasma gallisepticum): thrS (Q7NBT5)
- Mycoplasmoides genitalium (strain ATCC 33530 / DSM 19775 / NCTC 10195 / G37) (Mycoplasma genitalium): thrS (P47615)
- Mycoplasmoides pneumoniae (strain ATCC 29342 / M129 / Subtype 1) (Mycoplasma pneumoniae): thrS (P75225)
- Mycoplasmopsis pulmonis (strain UAB CTIP) (Mycoplasma pulmonis): thrS (Q98PH6)
- Myxococcus xanthus (strain DK1622): thrS (Q1D6E3)
- Nanoarchaeum equitans (strain Kin4-M): thrS (Q74MP3)
- Natranaerobius thermophilus (strain ATCC BAA-1301 / DSM 18059 / JW/NM-WN-LF): thrS (B2A5P2)
- Natronomonas pharaonis (strain ATCC 35678 / DSM 2160 / CIP 103997 / JCM 8858 / NBRC 14720 / NCIMB 2260 / Gabara) (Halobacterium pharaonis): thrS (Q3IRE7)
- Nautilia profundicola (strain ATCC BAA-1463 / DSM 18972 / AmH): thrS (B9L5U7)
- Neisseria gonorrhoeae (strain ATCC 700825 / FA 1090): thrS (Q5F9U4)
- Neisseria meningitidis serogroup A / serotype 4A (strain DSM 15465 / Z2491): thrS (Q9JVA3)
- Neisseria meningitidis serogroup B (strain ATCC BAA-335 / MC58): thrS (Q9K095)
- Neisseria meningitidis serogroup C (strain 053442): thrS (A9M375)
- Nitratidesulfovibrio vulgaris (strain ATCC 29579 / DSM 644 / CCUG 34227 / NCIMB 8303 / VKM B-1760 / Hildenborough) (Desulfovibrio vulgaris): thrS (Q728R5)
- Nitratidesulfovibrio vulgaris (strain DP4) (Desulfovibrio vulgaris): thrS (A1VBB4)
- Nitratidesulfovibrio vulgaris (strain DSM 19637 / Miyazaki F) (Desulfovibrio vulgaris): thrS (B8DPN2)
- Nitrosococcus oceani (strain ATCC 19707 / BCRC 17464 / JCM 30415 / NCIMB 11848 / C-107): thrS (Q3JC02)
- Nitrosomonas europaea (strain ATCC 19718 / CIP 103999 / KCTC 2705 / NBRC 14298): thrS (Q82VV1)
- Nitrosomonas eutropha (strain DSM 101675 / C91 / Nm57): thrS (Q0ADN4)
- Nitrosopumilus maritimus (strain SCM1): thrS (A9A2B1)
- Nitrosospira multiformis (strain ATCC 25196 / NCIMB 11849 / C 71): thrS (Q2YBS6)
- Nocardioides sp. (strain ATCC BAA-499 / JS614): thrS (A1SJ90)
- Novosphingobium aromaticivorans (strain ATCC 700278 / DSM 12444 / CCUG 56034 / CIP 105152 / NBRC 16084 / F199): thrS (Q2GBX1)
- Oceanobacillus iheyensis (strain DSM 14371 / CIP 107618 / JCM 11309 / KCTC 3954 / HTE831): thrS (Q8EPF3)
- Oleidesulfovibrio alaskensis (strain ATCC BAA-1058 / DSM 17464 / G20) (Desulfovibrio alaskensis): thrS (Q30Y11)
- Orientia tsutsugamushi (strain Boryong) (Rickettsia tsutsugamushi): thrS (A5CD12)
- Orientia tsutsugamushi (strain Ikeda) (Rickettsia tsutsugamushi): thrS (B3CSS5)
- Paenarthrobacter aurescens (strain TC1): thrS (A1R735)
- Parabacteroides distasonis (strain ATCC 8503 / DSM 20701 / CIP 104284 / JCM 5825 / NCTC 11152): thrS (A6L9S2)
- Paraburkholderia phymatum (strain DSM 17167 / CIP 108236 / LMG 21445 / STM815) (Burkholderia phymatum): thrS (B2JJJ7)
- Paraburkholderia phytofirmans (strain DSM 17436 / LMG 22146 / PsJN) (Burkholderia phytofirmans): thrS (B2SZG2)
- Paraburkholderia xenovorans (strain LB400): thrS (Q13WF7)
- Paracidovorax citrulli (strain AAC00-1) (Acidovorax citrulli): thrS (A1TR39)
- Paracoccus denitrificans (strain Pd 1222): thrS (A1B0M2)
- Parafrankia sp. (strain EAN1pec): thrS (A8LE67)
- Paramagnetospirillum magneticum (strain ATCC 700264 / AMB-1) (Magnetospirillum magneticum): thrS (Q2WAI1)
- Parasynechococcus marenigrum (strain WH8102): thrS (Q7U662)
- Parvibaculum lavamentivorans (strain DS-1 / DSM 13023 / NCIMB 13966): thrS (A7HWJ3)
- Pasteurella multocida (strain Pm70): thrS (P57857)
- Pectobacterium atrosepticum (strain SCRI 1043 / ATCC BAA-672) (Erwinia carotovora subsp. atroseptica): thrS (Q6D4G8)
- Pectobacterium carotovorum subsp. carotovorum (strain PC1): thrS (C6DFY6)
- Pediococcus pentosaceus (strain ATCC 25745 / CCUG 21536 / LMG 10740 / 183-1w): thrS (Q03GB7)
- Pelagibacter ubique (strain HTCC1062): thrS (Q4FNH9)
- Pelobacter propionicus (strain DSM 2379 / NBRC 103807 / OttBd1): thrS (A1ARE5)
- Pelodictyon phaeoclathratiforme (strain DSM 5477 / BU-1): thrS (B4SB93)
- Petrotoga mobilis (strain DSM 10674 / SJ95): thrS (A9BHF0)
- Phenylobacterium zucineum (strain HLK1): thrS (B4RE95)
- Phocaeicola vulgatus (strain ATCC 8482 / DSM 1447 / JCM 5826 / CCUG 4940 / NBRC 14291 / NCTC 11154) (Bacteroides vulgatus): thrS (A6L7J7)
- Photorhabdus laumondii subsp. laumondii (strain DSM 15139 / CIP 105565 / TT01) (Photorhabdus luminescens subsp. laumondii): thrS (Q7N3P6)
- Phytoplasma australiense: thrS (B1V8W6)
- Phytoplasma mali (strain AT): thrS (B3R0I8)
- Polaromonas naphthalenivorans (strain CJ2): thrS (A1VR77)
- Polaromonas sp. (strain JS666 / ATCC BAA-500): thrS (Q12BR3)
- Polynucleobacter asymbioticus (strain DSM 18221 / CIP 109841 / QLW-P1DMWA-1) (Polynucleobacter necessarius subsp. asymbioticus): thrS (A4SX33)
- Polynucleobacter necessarius subsp. necessarius (strain STIR1): thrS (B1XV14)
- Porphyromonas gingivalis (strain ATCC 33277 / DSM 20709 / CIP 103683 / JCM 12257 / NCTC 11834 / 2561): thrS (B2RJD6)
- Porphyromonas gingivalis (strain ATCC BAA-308 / W83): thrS (Q7MVQ5)
- Prochlorococcus marinus (strain AS9601): thrS (A2BQ78)
- Prochlorococcus marinus (strain MIT 9211): thrS (A9BAX2)
- Prochlorococcus marinus (strain MIT 9215): thrS (A8G3W3)
- Prochlorococcus marinus (strain MIT 9301): thrS (A3PBX1)
- Prochlorococcus marinus (strain MIT 9303): thrS (A2CAU4)
- Prochlorococcus marinus (strain MIT 9312): thrS (Q31BT7)
- Prochlorococcus marinus (strain MIT 9313): thrS (Q7V8D2)
- Prochlorococcus marinus (strain MIT 9515): thrS (A2BVR0)
- Prochlorococcus marinus (strain NATL1A): thrS (A2C155)
- Prochlorococcus marinus (strain NATL2A): thrS (Q46LV3)
- Prochlorococcus marinus (strain SARG / CCMP1375 / SS120): thrS (Q7VBM8)
- Prochlorococcus marinus subsp. pastoris (strain CCMP1986 / NIES-2087 / MED4): thrS (Q7V287)
- Prosthecochloris aestuarii (strain DSM 271 / SK 413): thrS (B4S3D2)
- Proteus mirabilis (strain HI4320): thrS (B4ETK6)
- Protochlamydia amoebophila (strain UWE25): thrS (Q6M9L0)
- Pseudarthrobacter chlorophenolicus (strain ATCC 700700 / DSM 12829 / CIP 107037 / JCM 12360 / KCTC 9906 / NCIMB 13794 / A6) (Arthrobacter chlorophenolicus): thrS (B8H9E8)
- Pseudomonas aeruginosa (strain ATCC 15692 / DSM 22644 / CIP 104116 / JCM 14847 / LMG 12228 / 1C / PRS 101 / PAO1): thrS (Q9I099)
- Pseudomonas aeruginosa (strain LESB58): thrS (B7V188)
- Pseudomonas aeruginosa (strain UCBPP-PA14): thrS (Q02NP1)
- Pseudomonas entomophila (strain DSM 28517 / CCUG 61470 / CECT 7985 / L48): thrS (Q1IC15)
- Pseudomonas fluorescens (strain Pf0-1): thrS (Q3KEY2)
- Pseudomonas fluorescens (strain SBW25): thrS (C3JZN7)
- Pseudomonas paraeruginosa (strain DSM 24068 / PA7) (Pseudomonas aeruginosa (strain PA7)): thrS (A6V485)
- Pseudomonas putida (strain ATCC 47054 / DSM 6125 / CFBP 8728 / NCIMB 11950 / KT2440): thrS (Q88K27)
- Pseudomonas putida (strain ATCC 700007 / DSM 6899 / JCM 31910 / BCRC 17059 / LMG 24140 / F1): thrS (A5W5E1)
- Pseudomonas putida (strain GB-1): thrS (B0KKR8)
- Pseudomonas putida (strain W619): thrS (B1J6U4)
- Pseudomonas savastanoi pv. phaseolicola (strain 1448A / Race 6) (Pseudomonas syringae pv. phaseolicola (strain 1448A / Race 6)): thrS (Q48JS3)
- Pseudomonas syringae pv. syringae: thrS (P52833)
- Pseudomonas syringae pv. syringae (strain B728a): thrS (Q4ZUG7)
- Pseudomonas syringae pv. tomato (strain ATCC BAA-871 / DC3000): thrS (Q883H9)
- Pseudothermotoga lettingae (strain ATCC BAA-301 / DSM 14385 / NBRC 107922 / TMO) (Thermotoga lettingae): thrS (A8F8Q8)
- Psychrobacter arcticus (strain DSM 17307 / VKM B-2377 / 273-4): thrS (Q4FPW3)
- Psychrobacter cryohalolentis (strain ATCC BAA-1226 / DSM 17306 / VKM B-2378 / K5): thrS (Q1Q809)
- Psychrobacter sp. (strain PRwf-1): thrS (A5WHD5)
- Psychromonas ingrahamii (strain DSM 17664 / CCUG 51855 / 37): thrS (A1SWU5)
- Pyrobaculum aerophilum (strain ATCC 51768 / DSM 7523 / JCM 9630 / CIP 104966 / NBRC 100827 / IM2): thrS (Q8ZWK4)
- Pyrobaculum arsenaticum (strain DSM 13514 / JCM 11321 / PZ6): thrS (A4WIW5)
- Pyrobaculum calidifontis (strain DSM 21063 / JCM 11548 / VA1): thrS (A3MTU4)
- Pyrobaculum islandicum (strain DSM 4184 / JCM 9189 / GEO3): thrS (A1RV82)
- Pyrobaculum neutrophilum (strain DSM 2338 / JCM 9278 / NBRC 100436 / V24Sta) (Thermoproteus neutrophilus): thrS (B1YD09)
- Pyrococcus abyssi (strain GE5 / Orsay): thrS (Q9UZ14)
- Pyrococcus furiosus (strain ATCC 43587 / DSM 3638 / JCM 8422 / Vc1): thrS (Q8U176)
- Pyrococcus horikoshii (strain ATCC 700860 / DSM 12428 / JCM 9974 / NBRC 100139 / OT-3): thrS (O58430)
- Ralstonia nicotianae (strain ATCC BAA-1114 / GMI1000) (Ralstonia solanacearum): thrS (Q8XZ29)
- Ralstonia pickettii (strain 12J): thrS (B2UGJ8)
- Rattus norvegicus (Rat): Tars1 (Q5XHY5), Tars2 (Q68FW7)
- Rhizobium etli (strain ATCC 51251 / DSM 11541 / JCM 21823 / NBRC 15573 / CFN 42): thrS (Q2K859)
- Rhizobium etli (strain CIAT 652): thrS (B3PNV4)
- Rhizobium johnstonii (strain DSM 114642 / LMG 32736 / 3841) (Rhizobium leguminosarum bv. viciae): thrS (Q1MGA7)
- Rhizobium leguminosarum bv. trifolii (strain WSM2304): thrS (B5ZQK2)
- Rhizobium meliloti (strain 1021) (Ensifer meliloti) (Sinorhizobium meliloti): thrS (Q92QB0)
- Rhizobium rhizogenes (strain K84 / ATCC BAA-868) (Agrobacterium radiobacter): thrS (B9JFG4)
- Rhodococcus erythropolis (strain PR4 / NBRC 100887): thrS (C0ZZ26)
- Rhodococcus jostii (strain RHA1): thrS (Q0S1E2)
- Rhodococcus opacus (strain B4): thrS (C1B4B5)
- Rhodopirellula baltica (strain DSM 10527 / NCIMB 13988 / SH1): thrS (Q7UJ52)
- Rhodopseudomonas palustris (strain ATCC BAA-98 / CGA009): thrS (Q6N4D3)
- Rhodospirillum centenum (strain ATCC 51521 / SW): thrS (B6IV67)
- Rhodospirillum rubrum (strain ATCC 11170 / ATH 1.1.1 / DSM 467 / LMG 4362 / NCIMB 8255 / S1): thrS (Q2RNL4)
- Rickettsia africae (strain ESF-5): thrS (C3PMR6)
- Rickettsia akari (strain Hartford): thrS (A8GML4)
- Rickettsia bellii (strain OSU 85-389): thrS (A8GVV1)
- Rickettsia bellii (strain RML369-C): thrS (Q1RJ48)
- Rickettsia canadensis (strain McKiel): thrS (A8EXW5)
- Rickettsia conorii (strain ATCC VR-613 / Malish 7): thrS (Q92IX4)
- Rickettsia felis (strain ATCC VR-1525 / URRWXCal2) (Rickettsia azadi): thrS (Q4UKU3)
- Rickettsia peacockii (strain Rustic): thrS (C4K0X3)
- Rickettsia prowazekii (strain Madrid E): thrS (O05947)
- Rickettsia rickettsii (strain Sheila Smith): thrS (A8GR83)
- Rickettsia typhi (strain ATCC VR-144 / Wilmington): thrS (Q68XE8)
- Roseobacter denitrificans (strain ATCC 33942 / OCh 114) (Erythrobacter sp. (strain OCh 114)) (Roseobacter denitrificans): thrS (Q168U9)
- Rubrobacter xylanophilus (strain DSM 9941 / JCM 11954 / NBRC 16129 / PRD-1): thrS (Q1AWG4)
- Ruegeria pomeroyi (strain ATCC 700808 / DSM 15171 / DSS-3) (Silicibacter pomeroyi): thrS (Q5LTX8)
- Ruegeria sp. (strain TM1040) (Silicibacter sp.): thrS (Q1GFW2)
- Ruthia magnifica subsp. Calyptogena magnifica: thrS (A1AWT6)
- Saccharolobus islandicus (strain L.S.2.15 / Lassen #1) (Sulfolobus islandicus): thrS-cat (C3MKT5)
- Saccharolobus islandicus (strain M.14.25 / Kamchatka #1) (Sulfolobus islandicus): thrS-cat (C3MUC7)
- Saccharolobus islandicus (strain M.16.27) (Sulfolobus islandicus): thrS-cat (C3N1B5)
- Saccharolobus islandicus (strain M.16.4 / Kamchatka #3) (Sulfolobus islandicus): thrS-cat (C4KKV9)
- Saccharolobus islandicus (strain Y.G.57.14 / Yellowstone #1) (Sulfolobus islandicus): thrS-cat (C3N9B3)
- Saccharolobus islandicus (strain Y.N.15.51 / Yellowstone #2) (Sulfolobus islandicus): thrS-cat (C3NMY1)
- Saccharolobus solfataricus (strain ATCC 35092 / DSM 1617 / JCM 11322 / P2) (Sulfolobus solfataricus): thrS-cat (Q97VW8)
- Saccharomyces cerevisiae (strain ATCC 204508 / S288c) (Baker's yeast): THS1 (P04801), MST1 (P07236)
- Saccharophagus degradans (strain 2-40 / ATCC 43961 / DSM 17024): thrS (Q21KE0)
- Salmonella agona (strain SL483): thrS (B5F7G2)
- Salmonella choleraesuis (strain SC-B67): thrS (Q57PV3)
- Salmonella dublin (strain CT_02021853): thrS (B5FJA8)
- Salmonella enteritidis PT4 (strain P125109): thrS (B5QVW8)
- Salmonella gallinarum (strain 287/91 / NCTC 13346): thrS (B5RAX3)
- Salmonella heidelberg (strain SL476): thrS (B4TGH1)
- Salmonella newport (strain SL254): thrS (B4T4M8)
- Salmonella paratyphi A (strain AKU_12601): thrS (B5BA42)
- Salmonella paratyphi A (strain ATCC 9150 / SARB42): thrS (Q5PH96)
- Salmonella paratyphi B (strain ATCC BAA-1250 / SPB7): thrS (A9N243)
- Salmonella paratyphi C (strain RKS4594): thrS (C0Q647)
- Salmonella schwarzengrund (strain CVM19633): thrS (B4TUF0)
- Salmonella typhi: thrS (Q8Z6I2)
- Salmonella typhimurium (strain LT2 / SGSC1412 / ATCC 700720): thrS (Q8ZPS9)
- Schizosaccharomyces pombe (strain 972 / ATCC 24843) (Fission yeast): ths1 (P87144), SPAC24C9.09 (O13969)
- Serratia proteamaculans (strain 568): thrS (A8GDQ5)
- Shewanella amazonensis (strain ATCC BAA-1098 / SB2B): thrS (A1S6G4)
- Shewanella baltica (strain OS155 / ATCC BAA-1091): thrS (A3D4I2)
- Shewanella baltica (strain OS185): thrS (A6WNH2)
- Shewanella baltica (strain OS195): thrS (A9L2Q9)
- Shewanella baltica (strain OS223): thrS (B8EES6)
- Shewanella denitrificans (strain OS217 / ATCC BAA-1090 / DSM 15013): thrS (Q12NI7)
- Shewanella frigidimarina (strain NCIMB 400): thrS (Q082E1)
- Shewanella halifaxensis (strain HAW-EB4): thrS (B0TT20)
- Shewanella loihica (strain ATCC BAA-1088 / PV-4): thrS (A3QEK0)
- Shewanella oneidensis (strain ATCC 700550 / JCM 31522 / CIP 106686 / LMG 19005 / NCIMB 14063 / MR-1): thrS (Q8EER9)
- Shewanella pealeana (strain ATCC 700345 / ANG-SQ1): thrS (A8H4U6)
- Shewanella piezotolerans (strain WP3 / JCM 13877): thrS (B8CME8)
- Shewanella putrefaciens (strain CN-32 / ATCC BAA-453): thrS (A4Y706)
- Shewanella sediminis (strain HAW-EB3): thrS (A8FV56)
- Shewanella sp. (strain ANA-3): thrS (A0KWV4)
- Shewanella sp. (strain MR-4): thrS (Q0HIT9)
- Shewanella sp. (strain MR-7): thrS (Q0HV45)
- Shewanella sp. (strain W3-18-1): thrS (A1RJI3)
- Shewanella woodyi (strain ATCC 51908 / MS32): thrS (B1KG61)
- Shigella boydii serotype 18 (strain CDC 3083-94 / BS512): thrS (B2U397)
- Shigella boydii serotype 4 (strain Sb227): thrS (Q321L0)
- Shigella dysenteriae serotype 1 (strain Sd197): thrS (Q32FI0)
- Shigella flexneri: thrS (P0A8M5)
- Shigella flexneri serotype 5b (strain 8401): thrS (Q0T4S9)
- Shigella sonnei (strain Ss046): thrS (Q3Z267)
- Sinorhizobium fredii (strain NBRC 101917 / NGR234): thrS (C3MB49)
- Sinorhizobium medicae (strain WSM419) (Ensifer medicae): thrS (A6U8C7)
- Sodalis glossinidius (strain morsitans): thrS (Q2NT31)
- Solidesulfovibrio magneticus (strain ATCC 700980 / DSM 13731 / RS-1) (Desulfovibrio magneticus): thrS (C4XL11)
- Sphingopyxis alaskensis (strain DSM 13593 / LMG 18877 / RB2256) (Sphingomonas alaskensis): thrS (Q1GVA9)
- Staphylococcus aureus (strain COL): thrS (Q5HF90)
- Staphylococcus aureus (strain JH1): thrS (A6U2F0)
- Staphylococcus aureus (strain JH9): thrS (A5ITK7)
- Staphylococcus aureus (strain MRSA252): thrS (Q6GG23)
- Staphylococcus aureus (strain MSSA476): thrS (Q6G8P3)
- Staphylococcus aureus (strain MW2): thrS (Q8NW68)
- Staphylococcus aureus (strain Mu3 / ATCC 700698): thrS (A7X3A6)
- Staphylococcus aureus (strain Mu50 / ATCC 700699): thrS (P67584)
- Staphylococcus aureus (strain N315): thrS (P67585)
- Staphylococcus aureus (strain NCTC 8325 / PS 47): thrS (Q2FXP7)
- Staphylococcus aureus (strain Newman): thrS (A6QHL6)
- Staphylococcus aureus (strain USA300 / TCH1516): thrS (A8Z2J8)
- Staphylococcus aureus (strain USA300): thrS (Q2FG54)
- Staphylococcus aureus (strain bovine RF122 / ET3-1): thrS (Q2YTA7)
- Staphylococcus carnosus (strain TM300): thrS (B9DNC9)
- Staphylococcus epidermidis (strain ATCC 12228 / FDA PCI 1200): thrS (Q8CS74)
- Staphylococcus epidermidis (strain ATCC 35984 / DSM 28319 / BCRC 17069 / CCUG 31568 / BM 3577 / RP62A): thrS (Q5HNM1)
- Staphylococcus saprophyticus subsp. saprophyticus (strain ATCC 15305 / DSM 20229 / NCIMB 8711 / NCTC 7292 / S-41): thrS (Q49YB4)
- Staphylothermus marinus (strain ATCC 43588 / DSM 3639 / JCM 9404 / F1): thrS (A3DN67)
- Stenotrophomonas maltophilia (strain K279a): thrS (B2FN79)
- Stenotrophomonas maltophilia (strain R551-3): thrS (B4SQH4)
- Streptococcus agalactiae serotype III (strain NEM316): thrS (Q8E693)
- Streptococcus agalactiae serotype Ia (strain ATCC 27591 / A909 / CDC SS700): thrS (Q3K1Z4)
- Streptococcus agalactiae serotype V (strain ATCC BAA-611 / 2603 V/R): thrS (Q8E0L9)
- Streptococcus equi subsp. zooepidemicus (strain H70): thrS (C0MCN7)
- Streptococcus gordonii (strain Challis / ATCC 35105 / BCRC 15272 / CH1 / DL1 / V288): thrS (A8AWB7)
- Streptococcus mutans serotype c (strain ATCC 700610 / UA159): thrS (Q8DT12)
- Streptococcus pneumoniae (strain 70585): thrS (C1C8M1)
- Streptococcus pneumoniae (strain ATCC 700669 / Spain 23F-1): thrS (B8ZM32)
- Streptococcus pneumoniae (strain ATCC BAA-255 / R6): thrS (Q8DNX8)
- Streptococcus pneumoniae (strain Hungary19A-6): thrS (B1I703)
- Streptococcus pneumoniae (strain JJA): thrS (C1CFK0)
- Streptococcus pneumoniae (strain P1031): thrS (C1CLX1)
- Streptococcus pneumoniae (strain Taiwan19F-14): thrS (C1CSP6)
- Streptococcus pneumoniae serotype 19F (strain G54): thrS (B5E6Q8)
- Streptococcus pneumoniae serotype 2 (strain D39 / NCTC 7466): thrS (Q04JD7)
- Streptococcus pneumoniae serotype 4 (strain ATCC BAA-334 / TIGR4): thrS (Q97PI4)
- Streptococcus pyogenes serotype M1: thrS (Q9A115)
- Streptococcus pyogenes serotype M12 (strain MGAS2096): thrS (Q1JD10)
- Streptococcus pyogenes serotype M12 (strain MGAS9429): thrS (Q1JMY5)
- Streptococcus pyogenes serotype M18 (strain MGAS8232): thrS (Q8P234)
- Streptococcus pyogenes serotype M2 (strain MGAS10270): thrS (Q1JI30)
- Streptococcus pyogenes serotype M28 (strain MGAS6180): thrS (Q48US7)
- Streptococcus pyogenes serotype M3 (strain ATCC BAA-595 / MGAS315): thrS (P0DG58)
- Streptococcus pyogenes serotype M3 (strain SSI-1): thrS (P0DG59)
- Streptococcus pyogenes serotype M4 (strain MGAS10750): thrS (Q1J7X1)
- Streptococcus pyogenes serotype M49 (strain NZ131): thrS (B5XKA6)
- Streptococcus pyogenes serotype M5 (strain Manfredo): thrS (A2RFY5)
- Streptococcus pyogenes serotype M6 (strain ATCC BAA-946 / MGAS10394): thrS (Q5XDC4)
- Streptococcus sanguinis (strain SK36): thrS (A3CP56)
- Streptococcus suis (strain 05ZYH33): thrS (A4VW43)
- Streptococcus suis (strain 98HAH33): thrS (A4W2F0)
- Streptococcus thermophilus (strain ATCC BAA-250 / LMG 18311): thrS (Q5M5B9)
- Streptococcus thermophilus (strain ATCC BAA-491 / LMD-9): thrS (Q03LP1)
- Streptococcus thermophilus (strain CNRZ 1066): thrS (Q5M0T3)
- Streptococcus uberis (strain ATCC BAA-854 / 0140J): thrS (B9DU13)
- Streptomyces avermitilis (strain ATCC 31267 / DSM 46492 / JCM 5070 / NBRC 14893 / NCIMB 12804 / NRRL 8165 / MA-4680): thrS (Q827U8)
- Streptomyces coelicolor (strain ATCC BAA-471 / A3(2) / M145): thrS (Q9L278)
- Streptomyces griseus subsp. griseus (strain JCM 4626 / CBS 651.72 / NBRC 13350 / KCC S-0626 / ISP 5235): thrS (B1W3F0)
- Stutzerimonas stutzeri (strain A1501) (Pseudomonas stutzeri): thrS (A4VM22)
- Sulfolobus acidocaldarius (strain ATCC 33909 / DSM 639 / JCM 8929 / NBRC 15157 / NCIMB 11770): thrS-cat (Q4J9C4)
- Sulfurihydrogenibium sp. (strain YO3AOP1): thrS (B2V6M2)
- Sulfurisphaera tokodaii (strain DSM 16993 / JCM 10545 / NBRC 100140 / 7) (Sulfolobus tokodaii): thrS-cat (Q973C8)
- Sulfurovum sp. (strain NBC37-1): thrS (A6QD00)
- Symbiobacterium thermophilum (strain DSM 24528 / JCM 14929 / IAM 14863 / T): thrS (Q67LA3)
- Synechococcus elongatus (strain ATCC 33912 / PCC 7942 / FACHB-805) (Anacystis nidulans R2): thrS (Q31JY3)
- Synechococcus sp. (strain ATCC 27144 / PCC 6301 / SAUG 1402/1) (Anacystis nidulans): thrS (Q5N1X6)
- Synechococcus sp. (strain CC9311): thrS (Q0I902)
- Synechococcus sp. (strain CC9605): thrS (Q3AKU0)
- Synechococcus sp. (strain CC9902): thrS (Q3AYC6)
- Synechococcus sp. (strain WH7803): thrS (A5GJT7)
- Synechocystis sp. (strain ATCC 27184 / PCC 6803 / Kazusa): thrS (Q55806)
- Syntrophomonas wolfei subsp. wolfei (strain DSM 2245B / Goettingen): thrS (Q0AY05)
- Syntrophotalea carbinolica (strain DSM 2380 / NBRC 103641 / GraBd1) (Pelobacter carbinolicus): thrS (Q3A4P3)
- Teredinibacter turnerae (strain ATCC 39867 / T7901): thrS (C5BSQ1)
- Thermobifida fusca (strain YX): thrS (Q47N28)
- Thermococcus gammatolerans (strain DSM 15229 / JCM 11827 / EJ3): thrS (C5A5J8)
- Thermococcus kodakarensis (strain ATCC BAA-918 / JCM 12380 / KOD1) (Pyrococcus kodakaraensis (strain KOD1)): thrS (Q5JGC8)
- Thermococcus onnurineus (strain NA1): thrS (B6YTH4)
- Thermococcus sibiricus (strain DSM 12597 / MM 739): thrS (C6A1R1)
- Thermofilum pendens (strain DSM 2475 / Hrk 5): thrS (A1RY76)
- Thermoplasma acidophilum (strain ATCC 25905 / DSM 1728 / JCM 9062 / NBRC 15155 / AMRC-C165): thrS (Q9HL99)
- Thermoplasma volcanium (strain ATCC 51530 / DSM 4299 / JCM 9571 / NBRC 15438 / GSS1): thrS (Q978W0)
- Thermosynechococcus vestitus (strain NIES-2133 / IAM M-273 / BP-1): thrS (Q8DGW0)
- Thermotoga maritima (strain ATCC 43589 / DSM 3109 / JCM 10099 / NBRC 100826 / MSB8): thrS (Q9WZJ9)
- Thermotoga neapolitana (strain ATCC 49049 / DSM 4359 / NBRC 107923 / NS-E): thrS (B9KAN7)
- Thermotoga petrophila (strain ATCC BAA-488 / DSM 13995 / JCM 10881 / RKU-1): thrS (A5IJ45)
- Thermotoga sp. (strain RQ2): thrS (B1L7W6)
- Thermus thermophilus (strain ATCC 27634 / DSM 579 / HB8): thrS (P56881)
- Thermus thermophilus (strain ATCC BAA-163 / DSM 7039 / HB27): thrS (Q72HH1)
- Thioalkalivibrio sulfidiphilus (strain HL-EbGR7): thrS (B8GRI1)
- Thiobacillus denitrificans (strain ATCC 25259 / T1): thrS (Q3SK34)
- Tolumonas auensis (strain DSM 9187 / NBRC 110442 / TA 4): thrS (C4LFH3)
- Treponema denticola (strain ATCC 35405 / DSM 14222 / CIP 103919 / JCM 8153 / KCTC 15104): thrS (Q73NR2)
- Treponema pallidum (strain DSM 117211 / Nichols): thrS (O83809)
- Treponema pallidum subsp. pallidum (strain SS14): thrS (B2S475)
- Tropheryma whipplei (strain TW08/27) (Whipple's bacillus): thrS (Q83HM3)
- Tropheryma whipplei (strain Twist) (Whipple's bacillus): thrS (Q83GK5)
- Ureaplasma parvum serovar 3 (strain ATCC 27815 / 27 / NCTC 11736): thrS (B1AJH5)
- Ureaplasma parvum serovar 3 (strain ATCC 700970): thrS (Q9PPV6)
- Ureaplasma urealyticum serovar 10 (strain ATCC 33699 / Western): thrS (B5ZC42)
- Variovorax paradoxus (strain S110): thrS (C5CUU2)
- Verminephrobacter eiseniae (strain EF01-2): thrS (A1WMG5)
- Vesicomyosocius okutanii subsp. Calyptogena okutanii (strain HA): thrS (A5CWF9)
- Vibrio campbellii (strain ATCC BAA-1116): thrS (A7N009)
- Vibrio cholerae serotype O1 (strain ATCC 39315 / El Tor Inaba N16961): thrS (Q9KMN7)
- Vibrio cholerae serotype O1 (strain ATCC 39541 / Classical Ogawa 395 / O395): thrS (A5EZ18)
- Vibrio cholerae serotype O1 (strain M66-2): thrS (C3LUV8)
- Vibrio parahaemolyticus serotype O3:K6 (strain RIMD 2210633): thrS (Q87Q70)
- Vibrio vulnificus (strain CMCP6): thrS (Q8DA13)
- Vibrio vulnificus (strain YJ016): thrS (Q7MK65)
- Wigglesworthia glossinidia brevipalpis: thrS (Q8D3C0)
- Wolbachia pipientis subsp. Culex pipiens (strain wPip): thrS (B3CMJ4)
- Wolbachia pipientis wMel: thrS (Q73GH6)
- Wolbachia sp. subsp. Brugia malayi (strain TRS): thrS (Q5GSG4)
- Wolbachia sp. subsp. Drosophila simulans (strain wRi): thrS (C0R403)
- Xanthomonas campestris pv. campestris (strain 8004): thrS (Q4UW57)
- Xanthomonas campestris pv. campestris (strain ATCC 33913 / DSM 3586 / NCPPB 528 / LMG 568 / P 25): thrS (Q8P7Z2)
- Xanthomonas campestris pv. campestris (strain B100): thrS (B0RRG9)
- Xanthomonas citri pv. citri (strain 306): thrS (Q8PJE1)
- Xanthomonas euvesicatoria pv. vesicatoria (strain 85-10) (Xanthomonas campestris pv. vesicatoria): thrS (Q3BRT7)
- Xanthomonas oryzae pv. oryzae (strain KACC10331 / KXO85): thrS (Q5GXY0)
- Xanthomonas oryzae pv. oryzae (strain MAFF 311018): thrS (Q2P0Z5)
- Xenopus tropicalis (Western clawed frog) (Silurana tropicalis): tars3 (Q0V9S0)
- Xylella fastidiosa (strain 9a5c): thrS (Q9PFE2)
- Xylella fastidiosa (strain M12): thrS (B0U5E3)
- Xylella fastidiosa (strain M23): thrS (B2I9P8)
- Xylella fastidiosa (strain Temecula1 / ATCC 700964): thrS (Q87AB2)
- Yersinia enterocolitica serotype O:8 / biotype 1B (strain NCTC 13174 / 8081): thrS (A1JMJ9)
- Yersinia pestis: thrS (Q8ZDW5)
- Yersinia pestis (strain Pestoides F): thrS (A4TIL1)
- Yersinia pestis bv. Antiqua (strain Angola): thrS (A9R0A8)
- Yersinia pestis bv. Antiqua (strain Antiqua): thrS (Q1C728)
- Yersinia pestis bv. Antiqua (strain Nepal516): thrS (Q1CIG3)
- Yersinia pseudotuberculosis serotype I (strain IP32953): thrS (Q669Z0)
- Yersinia pseudotuberculosis serotype IB (strain PB1/+): thrS (B2K668)
- Yersinia pseudotuberculosis serotype O:1b (strain IP 31758): thrS (A7FHG1)
- Yersinia pseudotuberculosis serotype O:3 (strain YPIII): thrS (B1JJ17)
- Zymomonas mobilis subsp. mobilis (strain ATCC 31821 / ZM4 / CP4): thrS (Q5NPH1)
